MNXR198764: pheophorbide-a hydrolase

Reaction: pheophorbide a (MNXM1364548) + H2O (WATER) = C-13(2)-carboxypyropheophorbide a (MNXM1371496) + 2 H(+) (MNXM1) + methanol (MNXM729799)
Mass and charge balanced.
Compounds:
- pheophorbide a (MNXM1364548; chebi:38257), C35H36N4O5, charge 0, SMILES C=CC1=C(C)/C2=C/C3=N/C(=C4\C5=C(C(=O)[C@@H]4C(=O)OC)C(C)=C(/C=C4\N=C(/C=C/1N2)C(C)=C4CC)N5)[C@@H](CCC(=O)O)[C@@H]3C
- H2O (WATER; mnx:WATER), H2O, charge 0, SMILES [H]O[H]
- C-13(2)-carboxypyropheophorbide a (MNXM1371496; chebi:58743), C34H32N4O5, charge -2, SMILES C=CC1=C(C)/C2=C/C3=N/C(=C4\C5=C(C(=O)[C@@H]4C(=O)[O-])C(C)=C(/C=C4\N=C(/C=C/1N2)C(C)=C4CC)N5)[C@@H](CCC(=O)[O-])[C@@H]3C
- H(+) (MNXM1; mnx:PROTON), H, charge 1, SMILES [H+]
- methanol (MNXM729799; chebi:17790), CH4O, charge 0, SMILES [H]OC([H])([H])[H]
EC numbers: 3.1.1.82 (pheophorbidase)

The same reaction in each source database:
- KEGG R08975 (pheophorbide-a hydrolase): Pheophorbide a + H2O <=> C-13(2)-Carboxypyropheophorbide a + Methanol
